Reaction: GDP + alpha-D-mannosyl-(1->4)-[3-O-methyl-alpha-D-mannosyl-(1->4)](n)-1-O,3-O-dimethyl-alpha-D-mannose = GDP-alpha-D-mannose + [3-O-methyl-alpha-D-mannosyl-(1->4)](n)-1-O,3-O-dimethyl-alpha-D-mannose
Not balanced or not checked.
Compounds:
- GDP (MNXM1103285; chebi:58189), C10H12N5O11P2, charge -3, SMILES NC1=NC2=C(N=CN2[C@@H]2O[C@H](COP(=O)([O-])OP(=O)([O-])[O-])[C@@H](O)[C@H]2O)C(=O)N1
- alpha-D-mannosyl-(1->4)-[3-O-methyl-alpha-D-mannosyl-(1->4)](n)-1-O,3-O-dimethyl-alpha-D-mannose (MNXM1560858; rheaP:18875)
- GDP-alpha-D-mannose (MNXM1104188; chebi:57527), C16H23N5O16P2, charge -2, SMILES NC1=NC2=C(N=CN2[C@@H]2O[C@H](COP(=O)([O-])OP(=O)([O-])O[C@H]3O[C@H](CO)[C@@H](O)[C@H](O)[C@@H]3O)[C@@H](O)[C@H]2O)C(=O)N1
- [3-O-methyl-alpha-D-mannosyl-(1->4)](n)-1-O,3-O-dimethyl-alpha-D-mannose (MNXM1560859; rheaP:18876)

The same reaction in each source database:
- Rhea: [3-O-methyl-alpha-D-mannosyl-(1->4)](n)-1-O,3-O-dimethyl-alpha-D-mannose + GDP-alpha-D-mannose = alpha-D-mannosyl-(1->4)-[3-O-methyl-alpha-D-mannosyl-(1->4)](n)-1-O,3-O-dimethyl-alpha-D-mannose + GDP + H(+)

Names: MMP alpha-(1->4)-mannosyltransferase
EC numbers: 2.4.1.393 (MMP alpha-(1->4)-mannosyltransferase)
Source identifiers: Rhea 77335
MetaNetX MNXR202635
